microRNA: hsa-miR-548d-5p
Species: Homo sapiens
Database: miRTarBase
Content: experimentally tested microRNA to target interactions; genes are those of the organism named

Repressed targets with strong evidence (1):
- PPARA (peroxisome proliferator activated receptor alpha): Luciferase reporter assay, QRTPCR, Western blotting (site AGACACAUUUACAAUUUACUUUU); PMID 24929254

Weak evidence from CLASH, PMID 23622248 (2):
ZMYND8, HDLBP

Weak evidence from HITS-CLIP, PMID 19536157 (4):
ZBTB37, RYBP, SETD7, SDAD1

Weak evidence from HITS-CLIP, PMID 23313552 (5):
- AQP3 (aquaporin 3 (Gill blood group))
- ITGB8 (integrin subunit beta 8)
- MKI67 (marker of proliferation Ki-67)
- PCGF5 (polycomb group ring finger 5)
- SLC43A3 (solute carrier family 43 member 3)

Weak evidence from HITS-CLIP, PMID 23706177 (1):
MTHFD1

Weak evidence from HITS-CLIP, PMID 23824327 (7):
EBNA1BP2 PRKG2 KDM5A PLEKHG7 LYRM2 CLDN16 CTCFL

Weak evidence from HITS-CLIP, PMID 24906430 (1):
- SMIM15 (small integral membrane protein 15)

Weak evidence from HITS-CLIP, PMID 27418678 (3):
AKAP11, MYO18A, ZNF395

Weak evidence from PAR-CLIP, PMID 20371350 (31):
- BACH1 (BTB domain and CNC homolog 1)
- BBS10 (Bardet-Biedl syndrome 10)
- BMI1 (BMI1 proto-oncogene, polycomb ring finger)
- CBX3 (chromobox 3)
- CCDC80 (coiled-coil domain containing 80)
- CLDN12 (claudin 12)
- COMMD3-BMI1 (COMMD3-BMI1 readthrough)
- FOXK1 (forkhead box K1)
- GRPEL2 (GrpE like 2, mitochondrial)
- HSP90AA1 (heat shock protein 90 alpha family class A member 1)
- KHSRP (KH-type splicing regulatory protein)
- KIAA1586 (KIAA1586)
- KIF3A (kinesin family member 3A)
- LEPROT (leptin receptor overlapping transcript)
- MAP2K1 (mitogen-activated protein kinase kinase 1)
- MPZL1 (myelin protein zero like 1)
- MSANTD4 (Myb/SANT DNA binding domain containing 4 with coiled-coils)
- NHS (NHS actin remodeling regulator)
- PLAGL2 (PLAG1 like zinc finger 2)
- PRRC1 (proline rich coiled-coil 1)
- RAB8B (RAB8B, member RAS oncogene family)
- RCC2 (regulator of chromosome condensation 2)
- SLC67A2 (solute carrier family 67 member 2)
- TBC1D13 (TBC1 domain family member 13)
- THRAP3 (thyroid hormone receptor associated protein 3)
- TNIP2 (TNFAIP3 interacting protein 2)
- VDAC2 (voltage dependent anion channel 2)
- YAP1 (Yes1 associated transcriptional regulator)
- ZBTB43 (zinc finger and BTB domain containing 43)
- ZNF724 (zinc finger protein 724)
- ZWINT (ZW10 interacting kinetochore protein)

Weak evidence from PAR-CLIP, PMID 21572407 (51):
KATNAL1 SIX4 PARP15 ENPP5 UBE2D2 ESYT1 FAM53C UBE2H FOXN2 ATP5MC3 SLC35D4 SLC5A3 PTP4A1 H2BC5 GIMAP4 SYNCRIP SPC25 HOXA13 KPNA1 HPRT1 KLF7 GPR27 G3BP1 PRELID1 DR1
ACSM2B XKR9 PTBP1 RGPD4 KLRC3 GPC4 SH3BGRL CHEK2 HMGN2 CRNKL1 MAP2K4 KLHL28 LIPA RPL7L1 MKLN1 SPCS3 PDE12 XIAP SIK1 METTL8 FAM135A ABHD5 PEX7 WBP4 PCMTD1
ANGPTL3

Weak evidence from PAR-CLIP, PMID 22012620 (16):
GDE1, CSE1L, TMEM41B, IKZF5, RAB32, SHISA9, SLC9A4, RBM4B, FRY, PANX1, EFNA5, CCNB1, HMBOX1, ARL13B, PAFAH1B2, ETNK1

Weak evidence from PAR-CLIP, PMID 22100165 (17):
PRPS1L1, ZNRF2, ZNF207, PTCHD1, VLDLR, NEK7, PLET1, GTF2H5, TM6SF1, ZDHHC21, MCC, NECTIN3, FEM1C, MRPS5, SEM1, ZNF562, SAMD8

Weak evidence from PAR-CLIP, PMID 22291592 (1):
ZBTB20

Weak evidence from PAR-CLIP, PMID 23446348 (16):
ACTN4 ANP32B BRIX1 CYP20A1 DDIT4 GRM5 LRRC55 MTHFD2 NPM3 POLR1B RSBN1 TM9SF3 TRA2B YOD1 ZNF154 ZNF711

Weak evidence from PAR-CLIP, PMID 23592263 (20):
AGO2, ALG9, ANKEF1, CEP120, DDB1, ERH, FAM3C, GTPBP2, IL6ST, IPMK, KIF2C, KLHL11, MDFIC, MTMR6, PEG10, PHB2, SMAD5, XRCC6, YWHAE, ZBTB38

Weak evidence from PAR-CLIP, PMID 24398324 (14):
- CAPZA1 (capping actin protein of muscle Z-line subunit alpha 1)
- CDC50B (cell division cycle 50 P4-ATPase accessory subunit B)
- CDK4 (cyclin dependent kinase 4)
- CELSR3 (cadherin EGF LAG seven-pass G-type receptor 3)
- CLIP1 (CAP-Gly domain containing linker protein 1)
- INHBA (inhibin subunit beta A)
- PTBP2 (polypyrimidine tract binding protein 2)
- SMG1 (SMG1 nonsense mediated mRNA decay associated PI3K related kinase)
- SPPL2A (signal peptide peptidase like 2A)
- SPRYD4 (SPRY domain containing 4)
- SVOP (SV2 related protein)
- TRIM37 (tripartite motif containing 37)
- UBE2D1 (ubiquitin conjugating enzyme E2 D1)
- USP53 (ubiquitin specific peptidase 53)

Weak evidence from PAR-CLIP, PMID 26701625 (6):
NACC2, PKD1, PPP1R18, PTPN1, SDE2, UHMK1

Weak evidence from PAR-CLIP, PMID 27292025 (6):
RDH11, CD47, TPRA1, CDKL2, ZMPSTE24, RBMS2
